MNXR194853: aristolochene synthase

Reaction: diphosphate + (-)-germacrene A + 3 H(+) = farnesyl diphosphate
Mass and charge balanced.
Compounds:
- diphosphate (MNXM11; chebi:33019), HO7P2, charge -3, SMILES [H]OP(=O)([O-])OP(=O)([O-])[O-]
- (-)-germacrene A (MNXM13447; chebi:36515), C15H24, charge 0, SMILES C=C(C)[C@@H]1C/C=C(\C)CC/C=C(\C)CC1
- H(+) (MNXM1; mnx:PROTON), H, charge 1, SMILES [H+]
- farnesyl diphosphate (MNXM1363834; chebi:50277), C15H28O7P2, charge 0, SMILES CC(C)=CCCC(C)=CCCC(C)=CCOP(=O)(O)OP(=O)(O)O
EC numbers: 4.2.3; 4.2.3.9 (aristolochene synthase)

The same reaction in each source database:
- SABIO-RK 15408: trans,trans-Farnesyl diphosphate = Diphosphate + (-)-Germacrene A
